One subsystem of rhto, a genome-scale metabolic model of Rhodotorula toruloides: 16 reactions and 21 genes.

1. aspartate kinase, EC 2.7.2.4
   ATP + L-aspartate → 4-phospho-L-aspartate + ADP  (cytoplasm)
   Genes: RHTO_08097
   Note: Included by getModelFromHomology

2. aspartate-semialdehyde dehydrogenase, EC 1.2.1.11
   4-phospho-L-aspartate + H+ + NADPH → L-aspartate 4-semialdehyde + NADP(+) + phosphate  (cytoplasm)
   Genes: RHTO_06811
   Note: Included by getModelFromHomology

3. homoserine dehydrogenase (NADH), EC 1.1.1.3
   H+ + L-aspartate 4-semialdehyde + NADH → L-homoserine + NAD  (cytoplasm)
   Genes: RHTO_05602 or RHTO_05802
   Note: Included by getModelFromHomology

4. homoserine dehydrogenase (NADP), EC 1.1.1.3
   H+ + L-aspartate 4-semialdehyde + NADPH → L-homoserine + NADP(+)  (cytoplasm)
   Genes: RHTO_05602 or RHTO_05802
   Note: Included by getModelFromHomology

5. homocitrate synthase, EC 2.3.3.14
   2-oxoglutarate + acetyl-CoA + H2O → coenzyme A + H+ + homocitrate  (nucleus)
   Genes: RHTO_06979
   Note: Included by getModelFromHomology

6. homocitrate synthase, EC 2.3.3.14
   2-oxoglutarate + acetyl-CoA + H2O → coenzyme A + H+ + homocitrate  (mitochondrion)
   Genes: RHTO_06979
   Note: Included by getModelFromHomology

7. 2-methylcitrate dehydratase, EC 4.2.1.36
   homocitrate ⇌ but-1-ene-1,2,4-tricarboxylic acid + H2O  (mitochondrion)
   Genes: RHTO_05318
   Note: Included by getModelFromHomology

8. homoacontinate hydratase, EC 4.2.1.36
   but-1-ene-1,2,4-tricarboxylic acid + H2O ⇌ homoisocitrate  (mitochondrion)
   Genes: RHTO_00539 or RHTO_05318 or RHTO_08030
   Note: Included by getModelFromHomology

9. homoisocitrate dehydrogenase, EC 1.1.1.87
   homoisocitrate + NAD → 2-oxoadipic acid + carbon dioxide + H+ + NADH  (mitochondrion)
   Genes: RHTO_01289 or RHTO_01290 or RHTO_04315 or RHTO_06717
   Note: Included by getModelFromHomology

10. 2-aminoadipate transaminase, EC 2.6.1.39, 2.6.1.57, 2.6.1.7
   2-oxoadipic acid + L-glutamate ⇌ 2-oxoglutarate + L-2-aminoadipate  (cytoplasm)
   Genes: RHTO_07353
   Note: Included by getModelFromHomology

11. phenylalanine transaminase, EC 2.6.1.39, 2.6.1.57
   2-oxoglutarate + L-phenylalanine ⇌ keto-phenylpyruvate + L-glutamate  (cytoplasm)
   Genes: RHTO_00143 or RHTO_01136 or RHTO_07034
   Note: Identified by MENECO to produce biomass components

12. saccharopine dehydrogenase (NADP, L-glutamate forming), EC 1.5.1.10
   H+ + L-allysine + L-glutamate + NADPH → H2O + L-saccharopine + NADP(+)  (cytoplasm)
   Genes: RHTO_03324 or RHTO_04540
   Note: Included by getModelFromHomology

13. saccharopine dehydrogenase (NAD, L-lysine forming), EC 1.5.1.7
   H2O + L-saccharopine + NAD → 2-oxoglutarate + H+ + L-lysine + NADH  (cytoplasm)
   Genes: RHTO_03579
   Note: Included by getModelFromHomology

14. tryptophan transaminase, EC 2.6.1.39, 2.6.1.57
   2-oxoglutarate + L-tryptophan → indole-3-pyruvate + L-glutamate  (cytoplasm)
   Genes: RHTO_00143 or RHTO_01136 or RHTO_07034
   Note: Identified by MENECO to produce biomass components

15. tyrosine transaminase, EC 2.6.1.39, 2.6.1.57
   3-(4-hydroxyphenyl)pyruvate + L-glutamate ⇌ 2-oxoglutarate + L-tyrosine  (cytoplasm)
   Genes: RHTO_00143 or RHTO_01136 or RHTO_07034
   Note: Identified by MENECO to produce biomass components

16. L-aminoadipate-semialdehyde dehydrogenase (NADPH), EC 1.2.1.31, 1.2.1.95, 2.7.8.7
   ATP + H+ + L-2-aminoadipate + NADPH → AMP + diphosphate + L-allysine + NADP(+)  (cytoplasm)
   Genes: RHTO_01494 and RHTO_06911
   Note: Identified by MENECO to produce biomass components

Subsystem: Lysine biosynthesis